(9Z,12Z,15Z,18Z,21Z)-3-oxotetracosa-9,12,15,18,21-pentaenoyl-CoA (cpd31724) in ModelSEED biochemistry

formula C45H66N7O18P3S, charge -4, mass 1118.034; SMILES CC/C=C\C/C=C\C/C=C\C/C=C\C/C=C\CCCCCC(=O)CC(=O)SCCNC(=O)CCNC(=O)[C@H](O)C(C)(C)COP(=O)([O-])OP(=O)([O-])OC[C@H]1O[C@@H](n2cnc3c(N)ncnc32)[C@H](O)[C@@H]1OP(=O)([O-])[O-]; InChIKey UQPANOGFYCZRAV-AFQBPCMKSA-J

Synonyms: (9Z,12Z,15Z,18Z,21Z)-3-oxotetracosapentaenoyl-CoA; (9Z,12Z,15Z,18Z,21Z)-3-oxotetracosapentaenoyl-coenzyme A(4-); 3'-phosphonatoadenosine 5'-{3-[(3R)-4-({3-[(2-{[(9Z,12Z,15Z,18Z,21Z)-3-oxotetracosa-7,10,13,16,19,21-pentaenoyl]sulfanyl}ethyl)amino]-3-oxopropyl}amino)-3-hydroxy-2,2-dimethyl-4-oxobutyl] diphosphate}; 3-oxotetracosapentaenoyl-CoA; all-cis-9,12,15,18,21-3-oxotetracosapentaenoyl-CoA

MetaCyc CPD-17332; ChEBI 73871

Formed in:
- NADP + (3R)-hydroxy-all-cis-9,12,15,18,21-tetracosapentaenoyl-CoA <=> NADPH + H+ + (9Z,12Z,15Z,18Z,21Z)-3-oxotetracosa-9,12,15,18,21-pentaenoyl-CoA (rxn46523)
- H+ + Malonyl-CoA + (7Z,10Z,13Z,16Z,19Z)-Docosapentaenoyl-CoA <=> CoA + CO2 + (9Z,12Z,15Z,18Z,21Z)-3-oxotetracosa-9,12,15,18,21-pentaenoyl-CoA (rxn46895)